# PCDHB15
Organism: Homo sapiens
Identifier: Q9Y5E8
Protein name: Protocadherin beta-15

Regulation collected from pathway and interaction resources:
1. PCDHB15 (Protocadherin beta-15) acts on PCDHB15 [CellChatDB; PMID 32694982, 35253643]

Intercellular roles and location: adhesion, cell adhesion, cell surface, cell surface ligand, intracellular, plasma membrane, plasma membrane transmembrane, receptor, transmembrane, transmembrane predicted